# Basal body;Centrosome;Mid piece
Organism: Homo sapiens
Source: HPA subcellular, main location

Members (2):
- CEP290, RSPH1